MNXR169697: reaction in the MetaNetX namespace

Reaction: N-acetyl-beta-D-muramate 6-phosphate (MNXM1104008) + H(+) (MNXM1) + ADP (MNXM40333) = ATP (MNXM3) + N-acetyl-D-muramate (MNXM732758)
Mass and charge balanced.

The same reaction in each source database:
- Rhea 51500: N-acetyl-D-muramate + ATP = N-acetyl-D-muramate 6-phosphate + ADP + H(+)
